Curated chemical-gene interactions, Comparative Toxicogenomics Database
Organism: Rattus norvegicus

Interactions in context:
- [Dust results in increased abundance of the compound] which results in increased expression of ADCY4 mRNA (PMID 39658253)
- [Dust results in increased abundance of the compound] which results in increased expression of ADCY6 mRNA (PMID 39658253)
- [Dust results in increased abundance of the compound] which results in increased expression of ADGRA2 mRNA (PMID 39658253)
- [Dust results in increased abundance of the compound] which results in increased expression of AGTR1B mRNA (PMID 39658253)
- [Dust results in increased abundance of the compound] which results in increased expression of AGTR2 mRNA (PMID 39658253)
- [Dust results in increased abundance of the compound] which results in decreased expression of AHNAK mRNA (PMID 39658253)
- [Dust results in increased abundance of the compound] which results in increased expression of AJUBA mRNA (PMID 39658253)
- [Dust results in increased abundance of the compound] which results in increased expression of AKR1B7 mRNA (PMID 39658253)
- [Dust results in increased abundance of the compound] which results in increased expression of AKR1B8 mRNA (PMID 39658253)
- [Dust results in increased abundance of the compound] which results in decreased expression of ALAS1 mRNA (PMID 39658253)
- [Dust results in increased abundance of the compound] which results in decreased expression of AMOTL2 mRNA (PMID 39658253)
- [Dust results in increased abundance of the compound] which results in decreased expression of ANGPTL2 mRNA (PMID 39658253)
- [Dust results in increased abundance of the compound] which results in increased expression of APCDD1 mRNA (PMID 39658253)
- [Dust results in increased abundance of the compound] which results in increased expression of ARHGAP32 mRNA (PMID 39658253)
- [Dust results in increased abundance of the compound] which results in decreased expression of ARSB mRNA (PMID 39658253)
- [Dust results in increased abundance of the compound] which results in decreased expression of ATP10A mRNA (PMID 39658253)
- [Dust results in increased abundance of the compound] which results in increased expression of ATP6 mRNA (PMID 39658253)
- [Dust results in increased abundance of the compound] which results in decreased expression of BIRC2 mRNA (PMID 39658253)
- [Dust results in increased abundance of the compound] which results in decreased expression of BTG1 mRNA (PMID 39658253)
- [Dust results in increased abundance of the compound] which results in decreased expression of C1QTNF1 mRNA (PMID 39658253)
- [Dust results in increased abundance of the compound] which results in increased expression of CALN1 mRNA (PMID 39658253)
- [Dust results in increased abundance of the compound] which results in decreased expression of CITED2 mRNA (PMID 39658253)
- [Dust results in increased abundance of the compound] which results in increased expression of COL18A1 mRNA (PMID 39658253)
- [Dust results in increased abundance of the compound] which results in decreased expression of COQ10B mRNA (PMID 39658253)
- [Dust results in increased abundance of the compound] which results in increased expression of COX2 mRNA (PMID 39658253)
- [Dust results in increased abundance of the compound] which results in decreased expression of CREM mRNA (PMID 39658253)
- [Dust results in increased abundance of the compound] which results in decreased expression of CWC25 mRNA (PMID 39658253)
- [Dust results in increased abundance of the compound] which results in decreased expression of CX3CL1 mRNA (PMID 39658253)
- [Dust results in increased abundance of the compound] which results in increased expression of CYP11A1 mRNA (PMID 39658253)
- [Dust results in increased abundance of the compound] which results in increased expression of CYP1B1 mRNA (PMID 39658253)
- [Dust results in increased abundance of the compound] which results in increased expression of CYP51 mRNA (PMID 39658253)
- [Dust results in increased abundance of the compound] which results in decreased expression of DBP mRNA (PMID 39658253)
- [Dust results in increased abundance of the compound] which results in decreased expression of DCTD mRNA (PMID 39658253)
- [Dust results in increased abundance of the compound] which results in decreased expression of EEPD1 mRNA (PMID 39658253)
- [Dust results in increased abundance of the compound] which results in decreased expression of ETNK1 mRNA (PMID 39658253)
- [Dust results in increased abundance of the compound] which results in decreased expression of ETS2 mRNA (PMID 39658253)
- [Dust results in increased abundance of the compound] which results in increased expression of FAM20A mRNA (PMID 39658253)
- [Dust results in increased abundance of the compound] which results in decreased expression of FASN mRNA (PMID 39658253)
- [Dust results in increased abundance of the compound] which results in increased expression of FDX1 mRNA (PMID 39658253)
- [Dust results in increased abundance of the compound] which results in increased expression of FMO2 mRNA (PMID 39658253)
- [Dust results in increased abundance of the compound] which results in decreased expression of FRZB mRNA (PMID 39658253)
- [Dust results in increased abundance of the compound] which results in increased expression of FZD7 mRNA (PMID 39658253)
- [Dust results in increased abundance of the compound] which results in decreased expression of GJA1 mRNA (PMID 39658253)
- [Dust results in increased abundance of the compound] which results in increased expression of GRAMD1B mRNA (PMID 39658253)
- [Dust results in increased abundance of the compound] which results in decreased expression of H3F3AL3 mRNA (PMID 39658253)
- [Dust results in increased abundance of the compound] which results in decreased expression of HMGCS1 mRNA (PMID 39658253)
- [Dust results in increased abundance of the compound] which results in decreased expression of HPX mRNA (PMID 39658253)
- [Dust results in increased abundance of the compound] which results in decreased expression of IFI27L2B mRNA (PMID 39658253)
- [Dust results in increased abundance of the compound] which results in increased expression of IGFBP6 mRNA (PMID 39658253)
- [Dust results in increased abundance of the compound] which results in increased expression of IGSF1 mRNA (PMID 39658253)
- [Dust results in increased abundance of the compound] which results in decreased expression of INSIG1 mRNA (PMID 39658253)
- [Dust results in increased abundance of the compound] which results in increased expression of ITGB4 mRNA (PMID 39658253)
- [Dust results in increased abundance of the compound] which results in decreased expression of JUNB mRNA (PMID 39658253)
- [Dust results in increased abundance of the compound] which results in decreased expression of KANK2 mRNA (PMID 39658253)
- [Dust results in increased abundance of the compound] which results in increased expression of KCNK9 mRNA (PMID 39658253)
- [Dust results in increased abundance of the compound] which results in increased expression of KCNN2 mRNA (PMID 39658253)
- [Dust results in increased abundance of the compound] which results in decreased expression of LRAT mRNA (PMID 39658253)
- [Dust results in increased abundance of the compound] which results in increased expression of LRRC55 mRNA (PMID 39658253)
- [Dust results in increased abundance of the compound] which results in decreased expression of ME1 mRNA (PMID 39658253)
- [Dust results in increased abundance of the compound] which results in increased expression of MIA mRNA (PMID 39658253)
- [Dust results in increased abundance of the compound] which results in decreased expression of MX2 mRNA (PMID 39658253)
- [Dust results in increased abundance of the compound] which results in decreased expression of MYBPC1 mRNA (PMID 39658253)
- [Dust results in increased abundance of the compound] which results in increased expression of ND3 mRNA (PMID 39658253)
- [Dust results in increased abundance of the compound] which results in increased expression of ND4 mRNA (PMID 39658253)
- [Dust results in increased abundance of the compound] which results in increased expression of ND6 mRNA (PMID 39658253)
- [Dust results in increased abundance of the compound] which results in increased expression of NEURL1B mRNA (PMID 39658253)
- [Dust results in increased abundance of the compound] which results in decreased expression of NINJ1 mRNA (PMID 39658253)
- [Dust results in increased abundance of the compound] which results in increased expression of NOD2 mRNA (PMID 39658253)
- [Dust results in increased abundance of the compound] which results in decreased expression of NR4A1 mRNA (PMID 39658253)
- [Dust results in increased abundance of the compound] which results in decreased expression of NR4A2 mRNA (PMID 39658253)
- [Dust results in increased abundance of the compound] which results in decreased expression of NR4A3 mRNA (PMID 39658253)
- [Dust results in increased abundance of the compound] which results in decreased expression of PDIA5 mRNA (PMID 39658253)
- [Dust results in increased abundance of the compound] which results in increased expression of PGRMC1 mRNA (PMID 39658253)
- [Dust results in increased abundance of the compound] which results in decreased expression of PLVAP mRNA (PMID 39658253)
- [Dust results in increased abundance of the compound] which results in increased expression of PLXNB1 mRNA (PMID 39658253)
- [Dust results in increased abundance of the compound] which results in increased expression of QRFPR mRNA (PMID 39658253)
- [Dust results in increased abundance of the compound] which results in decreased expression of RDH16 mRNA (PMID 39658253)
- [Dust results in increased abundance of the compound] which results in decreased secretion of REN protein (PMID 39658253)
- [Dust results in increased abundance of the compound] which results in decreased expression of RNF213 mRNA (PMID 39658253)
- [Dust results in increased abundance of the compound] which results in decreased expression of RPLP2 mRNA (PMID 39658253)
- [Dust results in increased abundance of the compound] which results in decreased expression of RT1-N2 mRNA (PMID 39658253)
- [Dust results in increased abundance of the compound] which results in increased expression of SCARB1 mRNA (PMID 39658253)
- [Dust results in increased abundance of the compound] which results in decreased expression of SCD1 mRNA (PMID 39658253)
- [Dust results in increased abundance of the compound] which results in decreased expression of SCGB1C1 mRNA (PMID 39658253)
- [Dust results in increased abundance of the compound] which results in decreased expression of SEMA5A mRNA (PMID 39658253)
- [Dust results in increased abundance of the compound] which results in decreased expression of SLC25A25 mRNA (PMID 39658253)
- [Dust results in increased abundance of the compound] which results in decreased expression of SLFN5 mRNA (PMID 39658253)
- [Dust results in increased abundance of the compound] which results in increased expression of SPP1 mRNA (PMID 39658253)
- [Dust results in increased abundance of the compound] which results in increased expression of STAR mRNA (PMID 39658253)
- [Dust results in increased abundance of the compound] which results in increased expression of TCAF1 mRNA (PMID 39658253)
- [Dust results in increased abundance of the compound] which results in decreased expression of THBS1 mRNA (PMID 39658253)
- [Dust results in increased abundance of the compound] which results in decreased expression of TMA7 mRNA (PMID 39658253)
- [Dust results in increased abundance of the compound] which results in decreased expression of TMEM86A mRNA (PMID 39658253)
- [Dust results in increased abundance of the compound] which results in decreased expression of WNT4 mRNA (PMID 39658253)
- [Dust results in increased abundance of the compound] which results in decreased expression of ZFP36L1 mRNA (PMID 39658253)

Effects on cell and tissue processes:
- [[Dust results in increased abundance of the compound] which affects regulation of aldosterone secretion] which results in decreased secretion of Aldosterone, in Serum (PMID 39658253)
- [[Dust results in increased abundance of the compound] which affects regulation of cholesterol metabolic process] which results in increased secretion of Cholesterol, LDL, in Serum (PMID 39658253)
- [[Dust results in increased abundance of the compound] which affects regulation of corticosterone secretion] which results in decreased secretion of Corticosterone, in Serum (PMID 39658253)
- [[Dust results in increased abundance of the compound] which affects regulation of triglyceride metabolic process] which results in increased secretion of Triglycerides, in Serum (PMID 39658253)

Compound: Organophosphorus Compounds (MeSH D009943)
